Caption: Wnt signaling pathway induces LEF/TCF activation, resulting in up-regulation of Pf, Dkk1 and Notch signaling activators. Wnt signaling pathway also down-regulates E-cadherins. Dkk1 and E-cadherins inhibit Wnt signaling pathway. Activation of Notch signaling pathway by DSL up-regulates Hes expression, which inhibits Df. Pf, proliferation factor; Df, Differentiation factors; CP, Pf threshold; CM, Df threshold; DSL, Delta, Serrate, Lag-2; Dkk1, Dickkopf1 protein. Pale blue – Wnt protein; purple – Notch pathway protein; green arrow – activation; grey arrow – inhibition; dashed arrow – threshold-dependent effect.
Paper: Dickkopf1 Regulates Fate Decision and Drives Breast Cancer Stem Cells to Differentiation: An Experimentally Supported Mathematical Model. Zvia Agur, et al. PLoS One. 2011;6(9):e24225. PMC3167819, F1
Pathway figure: Dickkopf1 Regulates Fate Decision and Drives Breast Cancer Stem Cells to Differentiation: An Experimentally Supported Mathematical Model
